Operon: yhaI
Organism: Escherichia coli K-12 MG1655
Source: RegulonDB 14.5
Location: 3252911-3253267, forward strand
Promoter sequences: the transcription start is the capital letter

Genes in order:
1. yhaI (b3104): putative inner membrane protein

Transcription units:
- yhaI; repressed by Nac. Weak evidence.
